microRNA: mmu-miR-1895
Species: Mus musculus
Database: miRTarBase
Content: experimentally tested microRNA to target interactions; genes are those of the organism named

Weak evidence from HITS-CLIP, PMID 21258322 (3):
Cflar, Lsm11, Rabggta

Weak evidence from HITS-CLIP, PMID 25083871 (1):
Ca5b
